MNXR172211: chalcone synthase

Reaction: Chalcone synthase (MNXM1099688) + acetyl-CoA (MNXM1104266) = Enzyme-Acetyl-CoA complex (MNXM1099689)
Not balanced or not checked.
EC numbers: 2.3.1.74 (chalcone synthase)

The same reaction in each source database:
- SABIO-RK 14325: Acetyl-CoA + Chalcone synthase = Enzyme-Acetyl-CoA complex
